Pathway figure: Exploring the Structures and Functions of Macromolecular SLX4-Nuclease Complexes in Genome Stability
Paper: Exploring the Structures and Functions of Macromolecular SLX4-Nuclease Complexes in Genome Stability. Brandon J. Payliss, et al. Front Genet. 2021;12:784167. PMC8599992, F7
Possible Homo sapiens genes, matched automatically to the figure's text: NEIL3, FANCM, ERCC1, FANCI, FANCD2, SLX4
Possible Mus musculus genes, matched automatically to the figure's text: Neil3, fa, Fancm, Ercc1, Fanci, Fancd2, Slx4

Caption: Current models of replication-coupled ICL repair by the NEIL3 glycosylase (left) and Fanconi anemia (right) pathways. Repair is activated when replisomes converge at the ICL. The NEIL3 pathway is preferentially activated by abasic and psoralen-induced crosslinks, whereas the Fanconi anemia pathway is activated by lesions caused by cisplatin, mitomycin C and acetaldehyde. In the NEIL3 pathway, one of the two N-glycosyl bonds that form the ICL are cleaved by the NEIL3 glycosylase, unhooking the crosslink without generating a double-strand break. This reaction does not require CMG unloading or FANCI-FANCD2. After unhooking, the gaps are filled in via translesion synthesis polymerases. If the NEIL3 pathway fails or the replisomes converge at a cisplatin-induced crosslink, the Fanconi anemia pathway is activated and repairs the lesion via dual incisions in the phosphodiester backbone. This reaction requires unloading of the CMG helicase and activation of the Fanconi anemia core complex. The core complex catalyzes the monoubiquitination of FANCI-FANCD2, causing it to clamp around double-stranded DNA. This is thought to trigger the recruitment of SLX4 and its associated endonucleases to execute crosslink unhooking via dual incisions in the phosphodiester backbone. The resulting double-strand break is repaired through the actions of translesion synthesis polymerases and homologous recombination. In both pathways, the nucleotide adduct is removed by nucleotide excision repair. Circles indicate 5′-termini. Arrowheads on nascent DNA indicate 3′-termini. Abbreviations: ICL, interstrand crosslink; Ub, ubiquitin.
